Active constituent-protein targets-signaling pathway network of frankincense–myrrh compound against breast cancer
Seeing the Unseen of the Combination of Two Natural Resins, Frankincense and Myrrh: Changes in Chemical Constituents and Pharmacological Activities. Bo Cao, et al. Molecules. 2019 Sep;24(17):3076. PMC6749531, F7

Candidate Homo sapiens genes, from OCR of the figure and alias matching: ATR, RAD51C, BRCA2, NBN, MSH2, MTOR, PTPN1, CTNNB1, CDH1, PALB2, PTGS2
Candidate Mus musculus genes, from OCR of the figure and alias matching: Atr, 16S, Rad51c, Brca2, Nbn, Msh2, Mtor, ras, Ptpn1, Ctnnb1, Cdh1, Palb2, Ptgs2, Chek2
